Possible Homo sapiens genes, matched automatically to the figure's text: CBL, HRAS, CS, KRAS, SOS1, NF1, GRB2, RAF1, BRAF, SPRED1, SHOC2

Caption: Schematic diagram showing the RAS/MAPK cascade and affected disease genes in the RASopathies. The genes for which mutations are known and their associated phenotypes are indicated near the cartoon representation of the proteins they encode. Positive regulatory interactions are indicated with black arrows, and the negative regulatory interaction is indicated with a red blunted arrow. PD0325901 is an ATP-uncompetitive inhibitor of MEK (discussed in the text) and is also indicated with a blunted red arrow. CFCS, CFC syndrome; CS, Costello syndrome; NF1, neurofibromatosis type 1; NFLS, neurofibromatosis type 1–like syndrome (also termed Legius syndrome); NFNS, neurofibromatosis-NS; NS/LAH, Noonan-like syndrome with loose anagen hair; RTK, receptor tyrosine kinase; WS, Watson syndrome.
Paper: RAS signaling pathway mutations and hypertrophic cardiomyopathy:                     getting into and out of the thick of it. Bruce D. Gelb, et al. J Clin Invest. 2011 Mar 1;121(3):844-847. PMC3046639, F1
Pathway figure: RAS signaling pathway mutations and hypertrophic cardiomyopathy:                     getting into and out of the thick of it
